Protein complexes predicted from mass spectrometry experiments, hu.MAP 3.0, confidence level 6 of 6 (1 is the highest)
Organism: Homo sapiens

Complex 11678.1: POU2F2, FOSB, AUH, FAAP20, TMEM108
Complex 11679.1: IL33, USP38, GALM
Complex 11680.1: KHNYN, TKT, GREB1
Complex 11681.1: EDDM3A, CMC1, PAFAH2
Complex 11682.1: MPLKIP, NDOR1, DBR1
Complex 11683.1: GAPDHS, ULK3
Complex 11684.1: NOG, MUC16, C1QTNF3
Complex 11685.1: TNFRSF6B, S100A5
Complex 11686.1: TRAF3IP2, CREG1, BCAR3, OR5F1, RASAL1, BCAR1, NEDD9, BEX5, CCDC25, SH2D3C, SH2D3A
Complex 11687.1: VWC2L, LYZL6, HAAO, GCLC, MTAP, TYW3, MTURN, DAZAP1
Complex 11688.1: TSPAN3, ADIPOR1, ABCG8
Complex 11689.1: HSPB6, PNMA6A, ZCCHC12, PNMA1, MOAP1, PLCD4, PPP1R14D, PNMA2
Complex 11690.1: MSX1, PHOSPHO2, DNTTIP1
Complex 11691.1: ADCY9, TGFA, PIANP, SPPL2A, FLRT3
Complex 11692.1: PTH1R, SLC22A14
Complex 11693.1: MCRIP1, KATNA1, LSM12, ATXN2L, MCRIP2, KATNB1, KATNAL1, KATNBL1
Complex 11694.1: G6PD, CD96, GBE1
Complex 11695.1: GLIPR1, RIT1, RIT2, CKLF, SH3BGRL2
Complex 11696.1: CENPX, CHP2, PRDM1, KIZ, FANCM, CENPS, FAAP24, CFAP68
Complex 11697.1: EFCAB14, ACE, PTPRA, CR2, CYB561, ITGA1, JAG1, NECTIN1, FCN2, NUDT18, GRAMD2A, MEGF9, ASNSD1, HEG1, SELENOK
Complex 11698.1: FNTA, PGGT1B, AMMECR1L, HEYL, MACF1
Complex 11699.1: SYN3, MAP2, DUSP2, SYN2, NDRG4, HPCAL4
Complex 11700.1: CCDC154, GYPB, ESRRA, SPN, EIF2B2, OC90, EIF2B5, ATR, BZW1, PIP4P2, KCNN2, EIF2B3, TMEM167B, EIF2B4, EXOG, BZW2
Complex 11701.1: MAP3K7, NR3C2, ZBTB25, TAB1, CARNMT1, TAB3, DCANP1, LENG9, TAB2
Complex 11702.1: SLC16A3, KTI12, GPR35
Complex 11703.1: CAMK1D, ACTRT2, QPCTL
Complex 11704.1: POTEB, POTEB3, POTEC, TRIM23, Q86YR6, NME8, REPIN1, CEP83
Complex 11705.1: CASQ2, TSNARE1, CCDC8, EPB41L4B
Complex 11706.1: SHROOM3, KIF13B
Complex 11707.1: TULP1, TULP3, TUB, HSPG2, SMYD5, ANKRD54, RNF138, AKT1S1, LYSMD1
Complex 11708.1: CD79B, SGK3, ALG2
Complex 11709.1: EFCAB14, SNN, GRAMD1B, GRAMD2A, GRAMD1C, GRAMD2B, EXD2
Complex 11710.1: TBCA, FAH, AGFG1, FKBP4, RANBP3
Complex 11711.1: MYO1F, IL36R
Complex 11712.1: BPGM, PGAM2, PGAM1, PGAM4, SPACA9, KLF16
Complex 11713.1: HOXA7, LZTR1, NUDT12
Complex 11714.1: EPHB6, CYP2A6, RABAC1
Complex 11715.1: BICDL2, SYNM, NEFL, NEFM, VIM, KRT7, GFAP, IDE, DES, PRPH, NES, INA, SPATA22, DCANP1, RSPRY1, GAN, SYNC
Complex 11716.1: MAGEA10, NCOA2, QSER1, FAM216A, FOXJ2, SH3GLB1
Complex 11717.1: ZNF121, ATAD2, PATZ1
